diacetylmonoxime
Canis lupus familiaris, Comparative Toxicogenomics Database, MeSH C004717

Effects on cell and tissue processes:
- diacetylmonoxime inhibits the reaction [Norepinephrine results in increased vasoconstriction], in Radial Artery (PMID 11789780)
- diacetylmonoxime inhibits the reaction [Phenylephrine results in increased vasoconstriction], in Radial Artery (PMID 11789780)
